Organism: Homo sapiens

Regulation collected from pathway and interaction resources:
HDC (Histidine decarboxylase) activates [this gene product] [CellTalkDB, Fantom5, HPMR, Wang, iTALK; PMID 32196115, 1768863]
HDC complex acts on [this gene product] [CellChatDB, CellPhoneDB; PMID 10444208, 35378699]
CCL16 (C-C motif chemokine 16) activates [this gene product] [CellPhoneDB, CellTalkDB, Fantom5, Guide2Pharma, HPRD, ICELLNET, Ramilowski2015, connectomeDB2020, iTALK, scConnect; PMID 15265943]
774 acts on [this gene product] [CancerDrugsDB, Guide2Pharma; PMID 11179434, 11179436, 11181941, 11561071, 15454206, 15947036, 16432504]

Intercellular roles and location: cell surface, extracellular, intracellular, plasma membrane, plasma membrane transmembrane, receptor, transmembrane

Target: HRH4
Identifier: Q9H3N8
Protein name: Histamine H4 receptor